Organism: Arabidopsis thaliana

Subunits
Arginase 2, mitochondrial (ARGAH2, UniProt Q9ZPF5), EC 3.5.3.1. Catalyzes the hydrolysis of L-arginine to urea and L-ornithine. The latter can be utilized in the urea cycle or as a precursor for the synthesis of both polyamines and proline (By similarity).
Arginase 1, mitochondrial (ARGAH1, UniProt P46637), EC 3.5.3.1. Catalyzes the hydrolysis of L-arginine to urea and L-ornithine. The latter can be utilized in the urea cycle or as a precursor for the synthesis of both polyamines and proline (By similarity).

Reactions catalysed
L-Arginine + Water => Ornithine + Urea

Enzyme or complex: Arginase, mitochondrial